Drug: Esmethadone (USAN)
KEGG drug D12214
Also called: Dextromethadone

Properties:
- Formula: C21H27NO
- Exact mass: 309.2093
- Mol weight: 309.44

Efficacy:
- Antidepressant, NMDA receptor antagonist

Pathways of the targets:
- Neuroactive ligand-receptor interaction (hsa04080)
- Glutamatergic synapse (hsa04724)
- Dopaminergic synapse (hsa04728)

Class:
- Neuropsychiatric agent
- DG01498  NMDA receptor antagonist

Classification:
- Drug groups > Neuropsychiatric agent > DG01498  NMDA receptor antagonist > DG03176  Esmethadone
- Target-based classification of drugs > Ion channels > Ligand-gated ion channels > Glutamate (ionotropic), NMDA > GRIN (NMDAR)

Comment:
- Treatment of depression
- Chemical structure group: DG03176

Cross-references:
- CAS: 5653-80-5
- PubChem: 497620627
